Caption: Folate synthesis pathway. a The figure shows the synthesis of dTMP by the enzyme TS which uses methylene tetrahydrofolate and converts it into dihydrofolate. It is then converted back to tetrahydrofolate by the enzyme DHFR. b The schematic diagram shows that the enzyme pteridine reductase (PTR1) can reduce both pterins and folates
Paper: Drug targets in Leishmania. Bhavna Chawla, et al. J Parasit Dis. 2010 Apr;34(1):1-13. PMC3081701, F5
Pathway figure: Folate synthesis pathway
